(+)-thujan-3-ol:NADP+ oxidoreductase
KEGG reaction R09987

## Equation
(+)-Thujan-3-ol + NADP+ <=> (+)-Thujan-3-one + NADPH + H+

## Compounds
- NADPH (C00005, C21H30N7O17P3)
- NADP+ (C00006, C21H29N7O17P3)
- H+ (C00080, H)
- (+)-Thujan-3-one (C20260, C10H16O)
- (+)-Thujan-3-ol (C20261, C10H18O)

## Substrate-product pairs
- NADPH / NADP+ (RC00001)
- (+)-Thujan-3-one / (+)-Thujan-3-ol (RC00154)

## Enzymes
- (+)-thujan-3-ol dehydrogenase (EC 1.1.1.323)

## Cross-references
- RHEA: 32342 32502
